EC 2.7.11.27: [acetyl-CoA carboxylase] kinase (BRENDA)

Shiao, M.S.; Drong, R.F.; Porter, J.W. The purification and properties of a protein kinase and the partial purification of a phosphoprotein phosphatase that inactivate and activate acetyl-CoA carboxylase (1981), Biochem. Biophys. Res. Commun., 98, 80-87.
Organisms: Rattus norvegicus
Protein: male Holtzman rats
Natural substrates and products: ATP + [acetyl-CoA carboxylase] -> ADP + [acetyl-CoA carboxylase] phosphate (phosphorylates and inactivates acetyl-CoA carboxylase, (EC 6.4.1.2), and is therefore involved in regulation of long chain fatty acid synthesis)
Substrates and products: ATP + [acetyl-CoA carboxylase] -> ADP + [acetyl-CoA carboxylase] phosphate (inactivation of carboxylase)
Metals and ions: Mg2+ (required)
Activators (+): ATP (required); cAMP independent
Specific activity: 0.5 µmol/min/mg (purified enzyme)
Localisation: cytosol
Source tissue: liver
Molecular weight: 90000 Da (SDS-PAGE, two lighter bands at 40000 and 60000 Da detected); 160000-200000 Da (gel filtration)
Storage: -70°C, partially purified kinase preparation, stable for several months, highly purified kinase is very labile and loses activity within 5 days

Jamil, H.; Madsen, N.B. Phosphorylation state of acetyl-coenzyme A carboxylase. I. Linear inverse relationship to activity ratios at different citrate concentrations (1987), J. Biol. Chem., 262, 630-637.
Organisms: Rattus norvegicus
Natural substrates and products: ATP + [acetyl-CoA carboxylase] -> ADP + [acetyl-CoA carboxylase] phosphate (phosphorylates and inactivates acetyl-CoA carboxylase, (EC 6.4.1.2), and is therefore involved in regulation of long chain fatty acid synthesis)
Substrates and products: ATP + [acetyl-CoA carboxylase] -> ADP + [acetyl-CoA carboxylase] phosphate (inactivation of carboxylase); ATP + [acetyl-CoA carboxylase] -> ADP + [acetyl-CoA carboxylase] phosphate (incorporates 0.45 mol phosphate per mol of carboxylase)
Source tissue: liver

Lent, B.A.; Kim, K.H. Purification and properties of a kinase which phosphorylates and inactivates acetyl-CoA carboxylase (1982), J. Biol. Chem., 257, 1897-1901.
Organisms: Rattus norvegicus
Protein: Wistar rats
Natural substrates and products: ATP + [acetyl-CoA carboxylase] -> ADP + [acetyl-CoA carboxylase] phosphate (phosphorylates and inactivates acetyl-CoA carboxylase, (EC 6.4.1.2), and is therefore involved in regulation of long chain fatty acid synthesis)
Substrates and products: ATP + acetyl-CoA carboxylase -> ADP + phosphorylated acetyl-CoA carboxylase; ATP + histone -> ADP + phosphohistone; ATP + protamine -> ADP + protamine phosphate; ATP + [acetyl-CoA carboxylase] -> ADP + [acetyl-CoA carboxylase] phosphate (inactivation of carboxylase); no activity with phosphorylase b and 3-hydroxy-3-methylglutaryl-CoA reductase
Activators (+): CoA (most effective at 0.1 mM); cAMP independent
KM: 0.00009 mM for acetyl-CoA carboxylase; 0.0008 mM for protamine; 0.005 mM for histone; 0.02 mM for ATP
Source tissue: liver
Molecular weight: 170000 Da (SDS-PAGE)
Storage: -20°C, 10 mM phosphate buffer, pH 7, 2 mM EDTA, 10 mM 2-mercaptoethanol, 20% glycerol, 4 weeks, no loss of activity

Lent, B.A.; Kim, K.H. Requirement of acetyl-coenzyme A carboxylase kinase for coenzyme A (1983), Arch. Biochem. Biophys., 225, 964-971.
Organisms: Rattus norvegicus
Protein: Wistar rats
Natural substrates and products: ATP + [acetyl-CoA carboxylase] -> ADP + [acetyl-CoA carboxylase] phosphate (phosphorylates and inactivates acetyl-CoA carboxylase, (EC 6.4.1.2), and is therefore involved in regulation of long chain fatty acid synthesis)
Substrates and products: ATP + casein -> ADP + phosphocasein; ATP + histone -> ADP + phosphohistone; ATP + protamine -> ADP + protamine phosphate; ATP + [acetyl-CoA carboxylase] -> ADP + [acetyl-CoA carboxylase] phosphate (inactivation of carboxylase)
Metals and ions: Mg2+
Activators (+): ATP; CoA (required, activates exclusively activity towards acetyl-CoA carboxylase, Ka: 0.025 mM, binds to carboxylase not to kinase); deamino-CoA; dephospho-CoA; oxidized CoA

Lent, B.A.; Kim, K.H. Phosphorylation and activation of acetyl-coenzyme A Carboxylase kinase by the catalytic subunit of cyclic AMP-dependent protein kinase (1983), Arch. Biochem. Biophys., 225, 972-978.
Organisms: Rattus norvegicus
Protein: Wistar rats
Natural substrates and products: ATP + [acetyl-CoA carboxylase] -> ADP + [acetyl-CoA carboxylase] phosphate (phosphorylates and inactivates acetyl-CoA carboxylase, (EC 6.4.1.2), and is therefore involved in regulation of long chain fatty acid synthesis)
Substrates and products: ATP + acetyl-CoA carboxylase -> ADP + phosphorylated acetyl-CoA carboxylase; ATP + [acetyl-CoA carboxylase] -> ADP + [acetyl-CoA carboxylase] phosphate (inactivation of carboxylase); ATP + [acetyl-CoA carboxylase] -> ADP + [acetyl-CoA carboxylase] phosphate (incorporates 0.6 mol phosphate per mol of carboxylase)
Activators (+): cAMP-dependent protein kinase (phosphorylates and activates carboxylase kinase); CoA (required)
KM: 0.000045 mM for acetyl-CoA carboxylase (phosphorylated enzyme); 0.000093 mM for acetyl-CoA carboxylase

Munday, M.R.; Hardie, D.G. Isolation of three cyclic-AMP-independent acetyl-CoA carboxylase kinases from lactating rat mammary gland and characterization of their effects on enzyme activity (1984), Eur. J. Biochem., 141, 617-627.
Organisms: Rattus norvegicus
Protein: Wistar rats
Natural substrates and products: ATP + [acetyl-CoA carboxylase] -> ADP + [acetyl-CoA carboxylase] phosphate (phosphorylates and inactivates acetyl-CoA carboxylase, (EC 6.4.1.2), and is therefore involved in regulation of long chain fatty acid synthesis)
Substrates and products: ATP + ATP-citrate lyase -> ADP + (ATP-citrate lyase) phosphate; ATP + casein -> ADP + phosphocasein; ATP + glycogen synthase -> ADP + (glycogen synthase) phosphate; ATP + histone -> ADP + phosphohistone (histone H1 and H2B, very high activity with histone H2B); ATP + phosphorylase kinase -> ADP + (phosphorylase kinase) phosphate (poor substrate); ATP + phosvitin -> ADP + phosvitin phosphate; ATP + pyruvate kinase L -> ADP + (pyruvate kinase L) phosphate (very poor substrate); ATP + [acetyl-CoA carboxylase] -> ADP + [acetyl-CoA carboxylase] phosphate (inactivation of carboxylase); ATP + [acetyl-CoA carboxylase] -> ADP + [acetyl-CoA carboxylase] phosphate (incorporates 1.5 mol phosphate per mol of carboxylase); no activity with phosphorylase b
Activators (+): CoA (inhibitory)
Inhibitors (-): AMP (7% inhibition at 0.8 mM); CoA (16% inhibition at 0.1 mM)
Specific activity: 0.008 µmol/min/mg (purified enzyme)
Localisation: cytosol
Source tissue: mammary gland
Molecular weight: 76000 Da (gel filtration)
Names used: phosphorylation by cAMP-dependent protein kinase has the same effect on acetyl-CoA carboxylase activity then phosphorylation with acetyl-CoA carboxylase kinase-2; two other cAMP-independent kinases found, that phosphorylate but do not effect acetyl-CoA carboxylase kinase activity

Munday, M.R.; Campbell, D.G.; Carling, D.; Hardie, D.G. Identification by amino acid sequencing of three major regulatory phosphorylation sites on rat acetyl-CoA carboxylase (1988), Eur. J. Biochem., 175, 331-338.
Organisms: Rattus norvegicus
Natural substrates and products: ATP + [acetyl-CoA carboxylase] -> ADP + [acetyl-CoA carboxylase] phosphate (phosphorylates and inactivates acetyl-CoA carboxylase, (EC 6.4.1.2), and is therefore involved in regulation of long chain fatty acid synthesis)
Substrates and products: ATP + [acetyl-CoA carboxylase] -> ADP + [acetyl-CoA carboxylase] phosphate (inactivation of carboxylase)
Source tissue: mammary gland
Names used: phosphorylation by cAMP-dependent protein kinase has the same effect on acetyl-CoA carboxylase activity then phosphorylation with acetyl-CoA carboxylase kinase-2

Ottey, K.A.; Takhar, S.; Munday, M.R. Comparison of two cyclic-nucleotide-independent acetyl-CoA carboxylase kinase from lactating rat mammary gland: identification of the kinase responsible for acetyl-CoA inactivation in vivo (1989), Biochem. Soc. Trans., 17, 349-350.
Organisms: Rattus norvegicus
Protein: response to 24 h starvation and high fat feeding
Natural substrates and products: ATP + [acetyl-CoA carboxylase] -> ADP + [acetyl-CoA carboxylase] phosphate (phosphorylates and inactivates acetyl-CoA carboxylase, (EC 6.4.1.2), and is therefore involved in regulation of long chain fatty acid synthesis); ATP + [acetyl-CoA carboxylase] -> ADP + [acetyl-CoA carboxylase] phosphate (ACK3 and not ACK2 appears to be responsible for acetyl-CoA carboxylase inactivation in lactating mammary gland)
Substrates and products: ATP + [acetyl-CoA carboxylase] -> ADP + [acetyl-CoA carboxylase] phosphate (inactivation of carboxylase)
Activators (+): AMP (activates ACK3, no effect on ACK2)
Source tissue: mammary gland
Molecular weight: 76000 Da (gel filtration); 76000 Da (ACK2); 105000 Da (gel filtration ACK3)
Purification: partial purification of ACK2 and ACK3
Names used: cAMP-dependent protein kinase identified, that phosphorylates and inactivates acetyl-CoA carboxylase in vitro, but appears not to be involved in regulation in vivo

Ottey, K.A.; Munday, M.R.; Calvert, D.T.; Clegg, R.A. Effect of anoxia on acetyl-CoA carboxylase activity: possible role for an AMP-activated protein kinase (1989), Biochem. Soc. Trans., 17, 350-351.
Organisms: Rattus norvegicus
Natural substrates and products: ATP + [acetyl-CoA carboxylase] -> ADP + [acetyl-CoA carboxylase] phosphate (most likely candidate for acetyl-CoA carboxylase inactivation in vivo)
Substrates and products: ATP + [acetyl-CoA carboxylase] -> ADP + [acetyl-CoA carboxylase] phosphate (inactivation of carboxylase)
Activators (+): AMP (activation of ACK3 with Ka: 0.5 mM)
Source tissue: mammary gland

Mohamed, A.H.; Huang, W.Y.; Huang, W.; Venkatachalam, K.V.; Wakil, S.J. Isolation and characterization of a novel acetyl-CoA carboxylase kinase from rat liver (1994), J. Biol. Chem., 269, 6859-6865.
Organisms: Rattus norvegicus
Natural substrates and products: ATP + [acetyl-CoA carboxylase] -> ADP + [acetyl-CoA carboxylase] phosphate (acetyl-CoA carboxylase bound kinase involved in regulation in vivo)
Substrates and products: ATP + acetyl-CoA carboxylase -> ADP + phosphorylated acetyl-CoA carboxylase; ATP + [acetyl-CoA carboxylase] -> ADP + [acetyl-CoA carboxylase] phosphate (phosphorylates Ser77 and Ser1200); ATP + [acetyl-CoA carboxylase] -> ADP + [acetyl-CoA carboxylase] phosphate (inactivation of carboxylase)
Activators (+): AMP (no effect); CoA (no effect); cAMP independent
Inhibitors (-): citrate
KM: 0.0003 mM for acetyl-CoA carboxylase; 0.03 mM for ATP
Source tissue: liver
Subunits: high molecular weight aggregates, gel filtration
Molecular weight: 40000 Da (SDS-PAGE)
Names used: acetyl-CoA carboxylase bound kinase

Heesom, K.J.; Moule, S.K.; Denton, R.M. Purification of an insulin-stimulated acetyl-CoA carboxylase kinase from rat epididymal adipose tissue (1995), Biochem. Soc. Trans., 23, 180S.
Organisms: Rattus norvegicus
Natural substrates and products: ATP + [acetyl-CoA carboxylase] -> ADP + [acetyl-CoA carboxylase] phosphate (involved in insulin dependent regulation of acetyl-CoA carboxylase in vivo)
Substrates and products: ATP + [acetyl-CoA carboxylase] -> ADP + [acetyl-CoA carboxylase] phosphate (no increase in acetyl-CoA carboxylase activity)
Activators (+): Insulin
Inhibitors (-): beta-Glycerophosphate
Ki: 10 mM for beta-Glycerophosphate
Source tissue: adipose tissue; epididymis
Molecular weight: 53000 Da (SDS-PAGE, two bands); 65000 Da (SDS-PAGE, two bands)
Names used: I-peptide kinase (highly specific for acetyl-CoA carboxylase, binds selectively to the dimeric form)

Vavvas, D.; Apazidis, A.; Saha, A.K.; Gamble, J.; Patel, A.; Kemp, B.E.; Witters, L.A.; Ruderman, N.B. Contraction-induced changes in acetyl-CoA carboxylase and 5'-AMP-activated kinase in skeletal muscle (1997), J. Biol. Chem., 272, 13255-13261.
Organisms: Rattus norvegicus
Protein: male sprague-dawley rats
Natural substrates and products: ATP + [acetyl-CoA carboxylase] -> ADP + [acetyl-CoA carboxylase] phosphate (regulation of acetyl-CoA carboxylase in muscle at metabolic stress conditions)
Substrates and products: ATP + [acetyl-CoA carboxylase] -> ADP + [acetyl-CoA carboxylase] phosphate
Source tissue: muscle
Names used: 5'-AMP activated protein kinase (alpha-2 isoform)

Gamble, J.; Lopaschuk, G.D. Insulin inhibition of 5' adenosine monophosphate-activated protein kinase in the heart results in activation of acetyl coenzyme A carboxylase and inhibition of fatty acid oxidation (1997), Metabolism, 46, 1270-1274.
Organisms: Rattus norvegicus
Protein: male sprague-dawley rats
Natural substrates and products: ATP + [acetyl-CoA carboxylase] -> ADP + [acetyl-CoA carboxylase] phosphate (regulation of acetyl-CoA carboxylase in muscle at metabolic stress conditions)
Substrates and products: ATP + [acetyl-CoA carboxylase] -> ADP + [acetyl-CoA carboxylase] phosphate
Activators (+): AMP
Inhibitors (-): Insulin
Source tissue: heart
Names used: 5'-AMP activated protein kinase

Heesom, K.J.; Moule, S.K.; Denton, R.M. Purification and characterisation of an insulin-stimulated protein-serine kinase which phosphorylates acetyl-CoA carboxylase (1998), FEBS Lett., 422, 43-46.
Organisms: Rattus norvegicus
Protein: Wistar rats
Natural substrates and products: ATP + [acetyl-CoA carboxylase] -> ADP + [acetyl-CoA carboxylase] phosphate
Substrates and products: ATP + [acetyl-CoA carboxylase] -> ADP + [acetyl-CoA carboxylase] phosphate (no increase in acetyl-CoA carboxylase activity); ATP + [acetyl-CoA carboxylase] -> ADP + [acetyl-CoA carboxylase] phosphate (incorporates 0.6 mol phosphate per mol of carboxylase)
Activators (+): Insulin
Inhibitors (-): alpha-D-glucose 6-phosphate; alpha-glycerophosphate; beta-Glycerophosphate
Ki: 10 mM for beta-Glycerophosphate; 20 mM for alpha-glycerophosphate; 30 mM for alpha-D-glucose 6-phosphate
Source tissue: adipose tissue; epididymis
Molecular weight: 53000 Da (SDS-PAGE, two bands); 65000 Da (SDS-PAGE, two bands); 130000 Da (gel filtration)
Names used: I-peptide kinase (highly specific for acetyl-CoA carboxylase, binds selectively to the dimeric form)

Hopkins, T.A.; Dyck, J.R.B.; Lopaschuk, G.D. AMP-activated protein kinase regulation of fatty acid oxidation in the ischaemic heart (2003), Biochem. Soc. Trans., 31, 207-212.
Organisms: Homo sapiens
Natural substrates and products: ATP + [acetyl-CoA carboxylase] -> ADP + [acetyl-CoA carboxylase] phosphate (AMPK causes phosphorylation and inhibition of acetyl-CoA carboxylase, which reduces the production of malonyl-CoA)
Substrates and products: ATP + [acetyl-CoA carboxylase] -> ADP + [acetyl-CoA carboxylase] phosphate
Source tissue: heart
Names used: AMPK

Wojtaszewski, J.F.; MacDonald, C.; Nielsen, J.N.; Hellsten, Y.; Hardie, D.G.; Kemp, B.E.; Kiens, B.; Richter, E.A. Regulation of 5'AMP-activated protein kinase activity and substrate utilization in exercising human skeletal muscle (2003), Am. J. Physiol., 284, E813-822.
Organisms: Homo sapiens
Natural substrates and products: ATP + [acetyl-CoA carboxylase] -> ADP + [acetyl-CoA carboxylase] phosphate
Source tissue: skeletal muscle

Assifi, M.M.; Suchankova, G.; Constant, S.; Prentki, M.; Saha, A.K.; Ruderman, N.B. AMP-activated protein kinase and coordination of hepatic fatty acid metabolism of starved/carbohydrate-refed rats (2005), Am. J. Physiol., 289, E794-800.
Organisms: Rattus norvegicus
Natural substrates and products: ATP + [acetyl-CoA carboxylase] -> ADP + [acetyl-CoA carboxylase] phosphate (changes in activity of acetyl-CoA carboxylase could be coordinated by AMPK)
Source tissue: liver
Names used: AMPK

Horman, S.; Hussain, N.; Dilworth, S.M.; Storey, K.B.; Rider, M.H. Evaluation of the role of AMP-activated protein kinase and its downstream targets in mammalian hibernation (2005), Comp. Biochem. Physiol. B, 142, 374-382.
Organisms: Ictidomys tridecemlineatus
Source tissue: adipose tissue
Names used: AMPK

Clark, H.; Carling, D.; Saggerson, D. Covalent activation of heart AMP-activated protein kinase in response to physiological concentrations of long-chain fatty acids (2004), Eur. J. Biochem., 271, 2215-2224.
Organisms: Rattus norvegicus
Natural substrates and products: ATP + [acetyl-CoA carboxylase] -> ADP + [acetyl-CoA carboxylase] phosphate (covalent activation of heart AMP-activated protein kinase in response to physiological concentrations of long-chain fatty acids, activation by an unknown fatty acid-driven signalling process)
Activators (+): covalent activation of heart AMP-activated protein kinase in response to physiological concentrations of long-chain fatty acids, activation by an unknown fatty acid-driven signalling process
Source tissue: heart

Rubink, D.S.; Winder, W.W. Effect of phosphorylation by AMP-activated protein kinase on palmitoyl-CoA inhibition of skeletal muscle acetyl-CoA carboxylase (2005), J. Appl. Physiol., 98, 1221-1227.
Organisms: Rattus norvegicus
Natural substrates and products: ATP + [acetyl-CoA carboxylase] -> ADP + [acetyl-CoA carboxylase] phosphate (acetyl-CoA carboxylase from skeletal muscle is more potently inhibited by palmitoyl-CoA after having been phosphorylated by AMPK. This may contribute to low muscle malonyl-CoA values and increasing fatty acid oxidation rates during long-term exercise when plasma fatty acid concentrations are elevated)
Substrates and products: ATP + [acetyl-CoA carboxylase] -> ADP + [acetyl-CoA carboxylase] phosphate
Source tissue: liver
Names used: AMPK

Zang, M.; Zuccollo, A.; Hou, X.; Nagata, D.; Walsh, K.; Herscovitz, H.; Brecher, P.; Ruderman, N.B.; Cohen, R.A. AMP-activated protein kinase is required for the lipid-lowering effect of metformin in insulin-resistant human HepG2 cells (2004), J. Biol. Chem., 279, 47898-47905.
Organisms: Homo sapiens
Natural substrates and products: ATP + [acetyl-CoA carboxylase] -> ADP + [acetyl-CoA carboxylase] phosphate (AMPKalpha negatively regulates activity of acetyl-CoA carboxylase and hepatic lipid content)
Substrates and products: ATP + [acetyl-CoA carboxylase] -> ADP + [acetyl-CoA carboxylase] phosphate
Names used: AMPKalpha

Cesquini, M.; Stoppa, G.R.; Prada, P.O.; Torsoni, A.S.; Romanatto, T.; Souza, A.; Saad, M.J.; Velloso, L.A.; Torsoni, M.A. Citrate diminishes hypothalamic acetyl-CoA carboxylase phosphorylation and modulates satiety signals and hepatic mechanisms involved in glucose homeostasis in rats (2008), Life Sci., 82, 1262-1271.
Organisms: Rattus norvegicus
Protein: male Wistar Hannover rats
Natural substrates and products: ATP + [acetyl-CoA carboxylase] -> ADP + [acetyl-CoA carboxylase] phosphate (the hypothalamic AMP-activated protein kinase/acetyl-CoA carboxylase, i.e. AMPK/ACC, pathway plays an important role in the control of food intake and energy expenditure, overview); the enzyme activity in liver is associated to insulin signal transduction, overview
Substrates and products: ATP + [acetyl-CoA carboxylase] -> ADP + [acetyl-CoA carboxylase] phosphate
Activators (+): cAMP
Inhibitors (-): ARA-A (a competitive inhibitor of AMPK); citrate (strong inhibitor of the hypothalamic and the hepatic enzyme after intracerebroventricular injection and during fasting, rats treated with citrate present improved insulin signal transduction in liver, skeletal muscle, and epididymal fat pad, overview, no influence on enzyme expression)
Source tissue: hypothalamus; liver
Names used: AMPK; cAMP-activated protein kinase

Janovska, A.; Hatzinikolas, G.; Staikopoulos, V.; McInerney, J.; Mano, M.; Wittert, G.A. AMPK and ACC phosphorylation: effect of leptin, muscle fibre type and obesity (2008), Mol. Cell. Endocrinol., 284, 1-10.
Organisms: Rattus norvegicus
Protein: lean and obese Wistar rats
Natural substrates and products: ATP + [acetyl-CoA carboxylase] -> ADP + [acetyl-CoA carboxylase] phosphate; leptin stimulates fatty acid oxidation via the phosphorylation of AMP-activated protein kinase and acetyl-CoA carboxylase. Obesity is associated with resistance to the effects of leptin, overview
Activators (+): cAMP; leptin (stimulates fatty acid oxidation via the phosphorylation of AMPK and acetyl-CoA carboxylase, the stimulation by leptin is muscle fibre type-dependent and fails in diet-induced obesity)
Source tissue: skeletal muscle (stimulation of AMPKalpha by leptin differs in tissue of lean and obese rats, overview)
Names used: AMPK; AMPKalpha; cAMP-activated protein kinase

Kim, D.; Lee, J.E.; Jung, Y.J.; Lee, A.S.; Lee, S.; Park, S.K.; Kim, S.H.; Park, B.H.; Kim, W.; Kang, K.P. Metformin decreases high-fat diet-induced renal injury by regulating the expression of adipokines and the renal AMP-activated protein kinase/acetyl-CoA carboxylase pathway in mice (2013), Int. J. Mol. Med., 32, 1293-1302.
Organisms: Mus musculus, Mus musculus C57BL/6
Natural substrates and products: ATP + [acetyl-CoA carboxylase] -> ADP + [acetyl-CoA carboxylase] phosphate [Mus musculus, Mus musculus C57BL/6]
Cofactors: ATP [Mus musculus]
Metals and ions: Mg2+ (required) [Mus musculus]
Activators (+): metformin (an AMPK activator) [Mus musculus]
Function: metabolism (AMPK activation by metformin regulates acetyl-CoA carboxylase (ACC) activity by its phosphorylation. ACC is a rate-controlling enzyme for the synthesis of malonyl-CoA, which plays a critical role in the synthesis of fatty acids and the inhibition of mitochondrial fatty acid oxidation in the liver. the enzyme activator metformin decreases high-fat diet-induced renal injury by regulating the expression of adipokines and the renal AMP-activated protein kinase/acetyl-CoA carboxylase pathway in mice) [Mus musculus]; physiological function (AMPK activation by metformin regulates acetyl-CoA carboxylase (ACC) activity by its phosphorylation. AMP-activated protein kinase (AMPK) is involved in the cellular metabolic response to metabolic stress. Metabolic stress, such as impaired ATP production or accelerated ATP consumption activate the AMP-activated protein kinase (AMPK) system, which acts as a sensor of cellular energy metabolism) [Mus musculus]
Source tissue: kidney [Mus musculus]
Application: medicine (clinical application of the enzyme activator metformin to obese or early diabetic patients may be helpful in preventing obesity- or diabetes-related kidney disease) [Mus musculus]
Names used: AMP-activated protein kinase [Mus musculus]; AMPK [Mus musculus]

Peterson, J.M.; Aja, S.; Wei, Z.; Wong, G.W. CTRP1 protein enhances fatty acid oxidation via AMP-activated protein kinase (AMPK) activation and acetyl-CoA carboxylase (ACC) inhibition (2012), J. Biol. Chem., 287, 1576-1587.
Organisms: Mus musculus, Mus musculus C57BL/6
Protein: Prkaa1 (Q5EG47), Prkaa2 (Q8BRK8) (subunit alpha-1 and subunit alpha-2) [Mus musculus, Mus musculus C57BL/6]
Natural substrates and products: ATP + [acetyl-CoA carboxylase] -> ADP + [acetyl-CoA carboxylase] phosphate [Mus musculus, Mus musculus C57BL/6]
Activators (+): CTRP1 protein (activates AMP-activated protein kinase (AMPK), which inhibits acetyl-CoA carboxylase (ACC) through phosphorylation. CTRP1 has a direct effect on AMPK signaling, recombinant CTRP1 administration acutely stimulates muscle AMPKalpha and ACC phosphorylation in vivo) [Mus musculus]
Function: physiological function (CTRP1 protein, a regulator of fatty acid metabolism, enhances fatty acid oxidation via AMP-activated protein kinase (AMPK) activation and acetyl-CoA carboxylase (ACC) inhibition) [Mus musculus]
Expression: up-regulated (recombinant CTRP1 acutely induces AMPKalpha and ACC phosphorylation in skeletal muscle) [Mus musculus]
Source tissue: skeletal muscle (isolated soleus muscle) [Mus musculus]
Names used: AMP-activated protein kinase [Mus musculus]; AMPK [Mus musculus]

Wen, J.P.; Liu, C.E.; Hu, Y.T.; Chen, G.; Lin, L.X. Globular adiponectin regulates energy homeostasis through AMP-activated protein kinase-acetyl-CoA carboxylase (AMPK/ACC) pathway in the hypothalamus (2010), Mol. Cell. Biochem., 344, 109-115.
Organisms: Mus musculus
Protein: Prkaa1 (Q5EG47), Prkaa2 (Q8BRK8) (subunit alpha-1 and subunit alpha-2)
Natural substrates and products: ATP + [acetyl-CoA carboxylase] -> ADP + [acetyl-CoA carboxylase] phosphate
Cofactors: ATP
Metals and ions: Mg2+ (required)
Activators (+): adiponectin (adiponectin increases the phosphorylation and activation of AMPK, it increases inactivated acetyl-CoA carboxylase (ACC), which has been phosphorylated by activated AMPK, and subsequently increases expression of agouti-related peptide (AgRP) mRNA)
Function: metabolism (globular adiponectin regulates energy homeostasis through AMP-activated protein kinase-acetyl-CoA carboxylase (AMPK/ACC) pathway, but not the JAK/STAT3 pathway, in the hypothalamus. Adiponectin increases the phosphorylation and activation of AMPK, it increases inactivated acetyl-CoA carboxylase (ACC), which has been phosphorylated by activated AMPK, and subsequently increases expression of agouti-related peptide (AgRP) mRNA. Adiponectin had no effect on signal transducer and activator of transcription (STAT3), overview); physiological function (AMP-activated protein kinase (AMPK) represents an energy sensor that responds to hormone and nutrition status in vivo and exerts a regulatory effect in the hypothalamus and multiple peripheral tissues. AMP-activated protein inhibits acetyl-CoA carboxylase (ACC) through phosphorylation)
Source tissue: GT1-7 cell (a mouse immortalized hypothalamic neuronal cell line); hypothalamus
Names used: AMP-activated protein kinase; AMPK

Santos, G.A.; Pereira, V.D.; Roman, E.A.; Ignacio-Souza, L.; Vitorino, D.C.; de Moura, R.F.; Razolli, D.S.; Torsoni, A.S.; Velloso, L.A.; Torsoni, M.A. Hypothalamic inhibition of acetyl-CoA carboxylase stimulates hepatic counter-regulatory response independent of AMPK activation in rats (2013), PLoS ONE, 8, e62669.
Organisms: Rattus norvegicus, Rattus norvegicus Wistar
Function: metabolism (the reduction of hypothalamic acetyl-CoA carboxylase increases phophoenolpyruvate carboxykinase expression, AMPK phosphorylation, and glucose production in the liver. These effects are observed without modification of hypothalamic AMPK phosphorylation. Fasted rats show greater AMPK phosphorylation levels than fed rats. Reduced AMPK phosphorylation is linked to an increase in acetyl-CoA carboxylase activity and biosynthesis of malonyl-CoA) [Rattus norvegicus]; physiological function (hypothalamic AMPK acts as a cell energy sensor and can modulate food intake, glucose homeostasis, and fatty acid biosynthesis. Intrahypothalamic fatty acid injection is known to suppress liver glucose production, mainly by activation of hypothalamic ATP-sensitive potassium (K(ATP)) channels) [Rattus norvegicus]
Source tissue: hypothalamus (determination of levels of hypothalamic phosphorylation of AMPK) [Rattus norvegicus]
Post-translational modification: phosphoprotein (determination of levels of hypothalamic phosphorylation of AMPK) [Rattus norvegicus]
Names used: AMPK [Rattus norvegicus]

Su, Y.W.; Lin, Y.H.; Pai, M.H.; Lo, A.C.; Lee, Y.C.; Fang, I.C.; Lin, J.; Hsieh, R.K.; Chang, Y.F.; Chen, C.L. Association between phosphorylated AMP-activated protein kinase and acetyl-CoA carboxylase expression and outcome in patients with squamous cell carcinoma of the head and neck (2014), PLoS ONE, 9, e96183.
Organisms: Homo sapiens
Natural substrates and products: ATP + [acetyl-CoA carboxylase] -> ADP + [acetyl-CoA carboxylase] phosphate
Cofactors: ATP
Metals and ions: Mg2+ (required)
Activators (+): AMP; AMPK is activated in response to metabolic stresses, such as hypoxia and ischemia, and the anti-diabetic drug metformin
Function: evolution (AMP-activated protein kinase (AMPK) is an evolutionarily conserved serine/threonine protein kinase); malfunction (phosphorylated enzyme AMPK is involved in impaired glucose metabolism, that increases the risk for squamous cell carcinoma of the head and neck (SCCHN) in humans); AMPK is activated in response to metabolic stresses, such as hypoxia and ischemia, and the anti-diabetic drug metformin; physiological function (AMP-activated protein kinase (AMPK) regulates glucose and lipid metabolism via the phosphorylation and subsequent inactivation of its downstream target acetyl-CoA carboxylase (ACC). AMPK acts as a cellular fuel sensor by controlling intracellular energy levels to maintain appropriate cell growth rates. Phosphorylation and activation of AMPK stimulates fatty acid oxidation through the phosphorylation and subsequent inhibition of its downstream target acetyl-CoA carboxylase. Phosphorylated acetyl-CoA carboxylase may play a role in tumor progression of squamous cell carcinoma of the head and neck and may help to identify patient subgroups at high risk for poor disease outcome)
Localisation: cytoplasm (in primary human tumor specimens); nucleus (in healthy mucosa tissue)
Source tissue: carcinoma cell; phosphorylated AMPK and phosphorylated acetyl-CoA carboxylase are mainly found in primary human tumor specimens; mucosa
Application: diagnostics (strong expression of phosphorylated acetyl-CoA carboxylase is an independent prognostic marker for patients with nodepositive of squamous cell carcinoma of the head and neck)
Names used: AMP-activated protein kinase; AMPK

Mukai, Y.; Hoshi, F.; Sato, S. Effect of fructose on the phosphorylation of AMP-activated protein kinase and acetyl-CoA carboxylase in HepG2 cells stimulated with placental lactogen (2016), Birth Defects Res. B Dev. Reprod. Toxicol., 107, 206-210 .
Organisms: Homo sapiens
Natural substrates and products: ATP + [acetyl-CoA carboxylase] -> ADP + [acetyl-CoA carboxylase] phosphate (the enzyme can directly inactivate acetyl-CoA carboxylase through phosphorylation of Ser79)
Activators (+): AMP; fructose (acetyl-CoA carboxylase phosphorylation by the enzyme increases significantly and concentration-dependently in fructose-treated HepG2 cells in the presence of placental lactogen)
Source tissue: Hep-G2 cell; hepatoma cell
Post-translational modification: phosphoprotein (the enzyme is activated through phosphorylation by liver kinase B1)
Names used: AMP-activated protein kinase; AMPK

Mottillo, E.P.; Desjardins, E.M.; Fritzen, A.M.; Zou, V.Z.; Crane, J.D.; Yabut, J.M.; Kiens, B.; Erion, D.M.; Lanba, A.; Granneman, J.G.; Talukdar, S.; Steinberg, G.R. FGF21 does not require adipocyte AMP-activated protein kinase (AMPK) or the phosphorylation of acetyl-CoA carboxylase (ACC) to mediate improvements in whole-body glucose homeostasis (2017), Mol. Metab., 6, 471-481 .
Organisms: Mus musculus
Natural substrates and products: ATP + [acetyl-CoA carboxylase] -> ADP + [acetyl-CoA carboxylase] phosphate
Activators (+): AMP
Function: physiological function (the enzyme is a central regulator of the energy status of the cell.The adipocyte enzyme is required for acute brown adipose tissue-mediated thermogenesis, the browning of white adipose tissue in response to beta3-adrenergic stimuli, and protection against the deleterious effects of a high fat diet via the regulation of the mitochondrial quality control pathway (mitophagy). The enzyme is not important for the glucose and lipid-lowering effects of fibroblast growth factor 21)
Source tissue: adipocyte
Names used: AMP-activated protein kinase; AMPK